RHEA:80595: 3-nitrophenol + 2 NADPH + 2 H(+) = 3-hydroxyaminophenol + 2 NADP(+) + H2O

Left side:
- 3-nitrophenol: CHEBI:34346; formula C6H5NO3, charge 0; SMILES O=[N+]([O-])c1cccc(O)c1
- 2 x NADPH [NADPH(4−)]: CHEBI:57783; formula C21H26N7O17P3, charge -4; SMILES NC(=O)C1=CN([C@@H]2O[C@H](COP(=O)([O-])OP(=O)([O-])OC[C@H]3O[C@@H](n4cnc5c(N)ncnc54)[C@H](OP(=O)([O-])[O-])[C@@H]3O)[C@@H](O)[C@H]2O)C=CC1
- 2 x H(+) [hydron]: CHEBI:15378; formula H, charge 1; SMILES [H+]
Right side:
- 3-hydroxyaminophenol [3-(hydroxyamino)phenol]: CHEBI:50446; formula C6H7NO2, charge 0; SMILES ONc1cccc(O)c1
- H2O [water]: CHEBI:15377; formula H2O, charge 0; SMILES O
- 2 x NADP(+) [NADP(3−)]: CHEBI:58349; formula C21H25N7O17P3, charge -3; SMILES NC(=O)c1ccc[n+]([C@@H]2O[C@H](COP(=O)([O-])OP(=O)([O-])OC[C@H]3O[C@@H](n4cnc5c(N)ncnc54)[C@H](OP(=O)([O-])[O-])[C@@H]3O)[C@@H](O)[C@H]2O)c1
Reaction SMILES (left to right): O=[N+]([O-])C1=CC=CC(O)=C1.NC(=O)C1=CN([C@@H]2O[C@H](COP(=O)([O-])OP(=O)([O-])OC[C@H]3O[C@@H](N4C=NC5=C4N=CN=C5N)[C@H](OP(=O)([O-])[O-])[C@@H]3O)[C@@H](O)[C@H]2O)C=CC1.NC(=O)C1=CN([C@@H]2O[C@H](COP(=O)([O-])OP(=O)([O-])OC[C@H]3O[C@@H](N4C=NC5=C4N=CN=C5N)[C@H](OP(=O)([O-])[O-])[C@@H]3O)[C@@H](O)[C@H]2O)C=CC1.[H+].[H+]>>ONC1=CC=CC(O)=C1.NC(=O)C1=CC=C[N+]([C@@H]2O[C@H](COP(=O)([O-])OP(=O)([O-])OC[C@H]3O[C@@H](N4C=NC5=C4N=CN=C5N)[C@H](OP(=O)([O-])[O-])[C@@H]3O)[C@@H](O)[C@H]2O)=C1.NC(=O)C1=CC=C[N+]([C@@H]2O[C@H](COP(=O)([O-])OP(=O)([O-])OC[C@H]3O[C@@H](N4C=NC5=C4N=CN=C5N)[C@H](OP(=O)([O-])[O-])[C@@H]3O)[C@@H](O)[C@H]2O)=C1.[H]O[H]
Status: approved, chemically balanced.

Literature: PMID:16535572
